L-serine biosynthesis in Listeria monocytogenes serotype 4b (strain F2365)

Class: Amino-acid biosynthesis

Sub-pathway: L-serine from 3-phospho-D-glycerate
Step 2 of 3: Phosphoserine aminotransferase, gene serC (LMOf2365_2816), UniProt Q71VT6, EC 2.6.1.52
  O-phospho-L-serine + 2-oxoglutarate = 3-phosphooxypyruvate + L-glutamate [RHEA:14329]
  4-(phosphooxy)-L-threonine + 2-oxoglutarate = (R)-3-hydroxy-2-oxo-4-phosphooxybutanoate + L-glutamate [RHEA:16573]
  Cofactors: pyridoxal 5'-phosphate
  Location: Cytoplasm
  Function: Catalyzes the reversible conversion of 3-phosphohydroxypyruvate to phosphoserine and of 3-hydroxy-2-oxo-4-phosphonooxybutanoate to phosphohydroxythreonine.
  Evidence for the pathway: by sequence model
